MNXR151050: (S)-nandinine synthase

Reaction: (S)-scoulerine + a reduced flavin + O2 = (S)-nandinine + an oxidized flavin + 2 H2O
Not balanced or not checked.
Compounds:
- (S)-scoulerine (MNXM1302; chebi:17129), C19H21NO4, charge 0, SMILES COC1=CC2=C(C=C1O)[C@@H]1CC3=C(CN1CC2)C(O)=C(OC)C=C3
- a reduced flavin (MNXM728238; chebi:62787), C12H11N4O2*, charge 0, SMILES [*]N1C2=CC(C)=C(C)C=C2NC2=C1NC(=O)NC2=O
- O2 (MNXM735438; chebi:15379), O2, charge 0, SMILES O=O
- (S)-nandinine (MNXM148578; chebi:132749), C19H19NO4, charge 0, SMILES COC1=C(O)C2=C(C=C1)C[C@H]1C3=C(C=C4OCOC4=C3)CCN1C2
- an oxidized flavin (MNXM729100; chebi:60531), C12H8N4O2*, charge -1, SMILES [*]N1C2=CC(C)=C(C)C=C2N=C2C(=O)[N-]C(=O)N=C21
- H2O (WATER; mnx:WATER), H2O, charge 0, SMILES [H]O[H]
EC numbers: 1.14.19.73 ((S)-nandinine synthase)

The same reaction in each source database:
- MetaCyc RXN-15538: (S)-scoulerine + a reduced [NADPH-hemoprotein reductase] + dioxygen => (S)-nandinine + an oxidized [NADPH-hemoprotein reductase] + 2 H2O
